Modeling Cell Signaling Networks.
Modeling Cell Signaling Networks. Narat J. Eungdamrong, et al. Biol Cell. ;96(5):355-362. PMC3620715, F2

Networking and activation of a positive feedback loop by norepi-nephrine acting through the α1- and α2- adrenergic receptor pathways.When norepinephrine (NE) binds the α1 adrenergic receptor it activates the Gq pathway, leading to stimulation of the phospholipase C-β. This results in release of intracellular calcium and the activation of protein kinase C, which in turn can activate both Ras and Raf. When NE activates the α2-adrenergic receptor, which couples to the Gi/o pathway, release of Gβγ results in the activation of the Ras-MAPK pathway. Simultaneous activation of both pathways results in MAPK regulation of cytoplasmic phospholipase-A2 (cPLA2), which produces arachadonic acid (AA) that activates protein kinase C in the presence of basal levels of diacylglycerol (DAG). This sets up a positive feedback loop indicated by the circular arrow, resulting in sustained activation of MAP-kinase. Thus brief pulses of NE could lead to prolonged activation of MAP-kinase (MAPK) in cells where both α1 and α2 adrenergic receptors and other components of the network are present.
